Mir330 (MGI:MGI:3619345)
GO-CAM causal activity model. Organism: Mus musculus.

Annotated activities:
- Mir330 acts causally upstream of or within juxtaglomerular apparatus development [PMID 21993888]
- Mir330 acts causally upstream of or within negative regulation of gene expression [PMID 21993888]
- Mir330 acts causally upstream of or within long-term synaptic potentiation [PMID 25858512]